# Protein <=> L-Alanyl-tRNA
KEGG reaction R00165

[Equation]
Protein <=> L-Alanyl-tRNA

[Compounds]
- Protein (C00017, C2H4NO2R(C2H2NOR)n)
- L-Alanyl-tRNA (C00886, C13H22NO11PR2(C5H8O6PR)n)

[Comment]
- incomplete reaction
